PTGES, prostaglandin E synthase (Homo sapiens)
==============================================

Lipid-related gene in the LIPID MAPS Proteome Database (LMP002064). Gene ID 9536. UniProt O14684.

Synonyms: MGST-IV; MGST1-L1; MGST1L1; MPGES; PGES; PIG12; PP102; PP1294; TP53I12; mPGES-1
Alternate names: prostaglandin E synthase; MGST1-like 1; p53-induced gene 12 protein; p53-induced apoptosis protein 12; glutathione S-transferase 1-like 1; microsomal prostaglandin E synthase 1; microsomal prostaglandin E synthase-1; tumor protein p53 inducible protein 12; microsomal glutathione S-transferase 1-like 1
Map Location: 9q34.3
EC Number: 5.3.99.3
Summary: The protein encoded by this gene is a glutathione-dependent prostaglandin E synthase. The expression of this gene has been shown to be induced by proinflammatory cytokine interleukin 1 beta (IL1B). Its expression can also be induced by tumor suppressor protein TP53, and may be involved in TP53 induced apoptosis. Knockout studies in mice suggest that this gene may contribute to the pathogenesis of collagen-induced arthritis and mediate acute pain during inflammatory responses. [provided by RefSeq, Jul 2008]
Catalytic Activity: (5Z,13E)-(15S)-9-alpha,11-alpha-epidioxy-15- hydroxyprosta-5,13-dienoate = (5Z,13E)-(15S)-11-alpha,15- dihydroxy-9-oxoprosta-5,13-dienoate.
Cofactor: Name=glutathione; Xref=ChEBI
Function: Catalyzes the oxidoreduction of prostaglandin endoperoxide H2 (PGH2) to prostaglandin E2 (PGE2).
Induction: By p53/TP53.
Similarity: Belongs to the MAPEG family.
Subcellular Location: Membrane ; Multi-pass membrane protein .
Subunit: Homotrimer.
KEGG pathways: Arachidonic acid metabolism
Reactome pathways: Arachidonic acid metabolism; Synthesis of Prostaglandins (PG) and Thromboxanes (TX)
GO function: glutathione binding (IDA); prostaglandin-E synthase activity (IDA)
GO process: acute inflammatory response (IEA); arachidonic acid metabolic process (TAS); chronic inflammatory response (IEA); cyclooxygenase pathway (TAS); negative regulation of cell proliferation (IEA); prostaglandin biosynthetic process (IDA); prostaglandin metabolic process (TAS); response to calcium ion (IEA); response to cytokine (IEA); response to lipopolysaccharide (IEA); response to organic cyclic compound (IEA); response to retinoic acid (IEA); signal transduction (NAS); small molecule metabolic process (TAS)
GO component: endoplasmic reticulum membrane (TAS); integral component of membrane (IDA); membrane (TAS); nuclear envelope lumen (IEA); perinuclear region of cytoplasm (IEA)
Domains: Membrane associated eicosanoid/glutathione metabolism-like domain; Membrane-associated, eicosanoid/glutathione metabolism (MAPEG) protein